Caption: Engineered biosynthetic pathways for styrylpyrone compound, 11-methoxy-bisnoryangonin, starting from L-tyrosine in E. coli and the proposed kavalactone biosynthetic pathway. Tyrosine ammonia-lyase (TAL) gene (optal), C3H (4-coumarate 3-hydroxylase) gene (sam5), COMT (caffeic acid O-methyltransferase) gene (com), CCL gene (4cl2nt), and SPS gene (pnPKS). Bold arrows indicate the major synthetic pathway used in this study.
Paper: Construction of an Artificial Biosynthetic Pathway for the Styrylpyrone Compound 11-Methoxy-Bisnoryangonin Produced in Engineered Escherichia coli. Kyung Taek Heo, et al. Front Microbiol. 2021;12:714335. PMC8388576, F1
Pathway figure: Construction of an Artificial Biosynthetic Pathway for the Styrylpyrone Compound 11-Methoxy-Bisnoryangonin Produced in Engineered Escherichia coli
